Fatty Acids, Unsaturated
Homo sapiens, Comparative Toxicogenomics Database, MeSH D005231

Fatty Acids, Unsaturated results in decreased activity of protein:
- CES1 (PMID 19761868)

Fatty Acids, Unsaturated results in increased susceptibility to protein:
- INS (PMID 22338035)

Fatty Acids, Unsaturated deficiency results in increased expression of mRNA:
- SCD (PMID 11172741)

Interactions in context:
- [ciprofibrate co-treated with Fatty Acids, Unsaturated deficiency] results in increased expression of ACOX1 mRNA (PMID 11172741)
- Fatty Acids, Unsaturated affects the reaction [APOA1 promoter SNP affects the abundance of Cholesterol, HDL] (PMID 11756058)
- Fatty Acids, Unsaturated inhibits the reaction [Lipopolysaccharides results in increased expression of CD40 mRNA] (PMID 15684433)
- [[alpha-Linolenic Acid co-treated with Estradiol] results in increased expression of FADS1 mRNA] which affects the abundance of Fatty Acids, Unsaturated (PMID 19576517)
- [[alpha-Linolenic Acid co-treated with Testosterone] results in decreased expression of FADS1 mRNA] which affects the abundance of Fatty Acids, Unsaturated (PMID 19576517)
- Fatty Acids, Unsaturated inhibits the reaction [Lipopolysaccharides results in increased expression of IL12B mRNA] (PMID 15684433)
- [LPL protein results in increased hydrolysis of very low density lipoprotein triglyceride] which results in increased abundance of Fatty Acids, Unsaturated (PMID 18435438)
- Fatty Acids, Unsaturated binds to and results in decreased activity of NR1H3 protein (PMID 12970175)
- Fatty Acids, Unsaturated inhibits the reaction [Lipopolysaccharides results in increased expression of PTGS2 mRNA] (PMID 15684433)
- ciprofibrate promotes the reaction [Fatty Acids, Unsaturated deficiency results in increased expression of SCD1 mRNA] (PMID 11172741)
- Fatty Acids, Unsaturated inhibits the reaction [Lipopolysaccharides results in increased expression of TNF mRNA] (PMID 15684433)
- TNF gene polymorphism affects the abundance of Fatty Acids, Unsaturated (PMID 17823444)

Effects on cell and tissue processes:
- Fatty Acids, Unsaturated affects cellular response to glucose stimulus, in Muscle, Skeletal (PMID 22338035)
- [Tritolyl Phosphates affects fatty acid metabolic process] which results in decreased abundance of Fatty Acids, Unsaturated, in Hep G2 Cells (PMID 34225124)
- Fatty Acids, Unsaturated results in increased manganese ion transmembrane transport, in Blood Platelets, Cells, Cultured (PMID 2125206)
- Fatty Acids, Unsaturated affects positive regulation of cellular response to insulin stimulus, in Muscle, Skeletal (PMID 22338035)
- Fatty Acids, Unsaturated affects regulation of fatty acid transport, in Muscle, Skeletal (PMID 22338035)
- [perfluorohexanesulfonic acid affects regulation of lipid biosynthetic process] which affects the abundance of Fatty Acids, Unsaturated, in Milk, Human (PMID 34500360)
- [perfluoro-n-nonanoic acid affects regulation of lipid biosynthetic process] which affects the abundance of Fatty Acids, Unsaturated, in Milk, Human (PMID 34500360)
- [perfluorooctane sulfonic acid affects regulation of lipid biosynthetic process] which affects the abundance of Fatty Acids, Unsaturated, in Milk, Human (PMID 34500360)
- [perfluorooctanoic acid affects regulation of lipid biosynthetic process] which affects the abundance of Fatty Acids, Unsaturated, in Milk, Human (PMID 34500360)
- [Sodium Dodecyl Sulfate results in decreased regulation of lipid localization] which results in decreased secretion of Fatty Acids, Unsaturated, in Epithelium, Corneal, Cells, Cultured (PMID 29155129)
- [Sodium Dodecyl Sulfate results in decreased regulation of lipid localization] which results in increased secretion of Fatty Acids, Unsaturated, in Epithelium, Corneal, Cells, Cultured (PMID 29155129)
- Fatty Acids, Unsaturated affects regulation of oxidative phosphorylation, in Muscle, Skeletal (PMID 22338035)
- [Aluminum affects regulation of unsaturated fatty acid biosynthetic process] which affects the abundance of Fatty Acids, Unsaturated, in Plasma (PMID 32204592)
- Fatty Acids, Unsaturated results in decreased regulation of unsaturated fatty acid biosynthetic process, in Ovary, Granulosa Cells, Cell Line, Tumor (PMID 39947444)
- Fatty Acids, Unsaturated affects triglyceride metabolic process, in Muscle, Skeletal (PMID 22338035)
